Organism: Prochlorococcus marinus (strain MIT 9313)

Sub-pathway: (R)-lactate from methylglyoxal
Step 2 of 2: Hydroxyacylglutathione hydrolase, gene gloB (PMT_1194), UniProt Q7V6G8, EC 3.1.2.6
  an S-(2-hydroxyacyl)glutathione + H2O = a 2-hydroxy carboxylate + glutathione + H(+) [RHEA:21864]
  Cofactors: Zn(2+)
  Evidence for the pathway: by sequence model

Pathway: methylglyoxal degradation (secondary metabolite metabolism) in Prochlorococcus marinus (strain MIT 9313).
